# T-box(Trp) regulon

Organism: Lactobacillus rhamnosus GG
Source: RegPrecise 3
Regulator type: RNA regulatory element
Size: 1 genes in 1 operons
Method: comparative genomics reconstruction; positions are relative to the first gene's start codon

Regulated operons:
- trpS. Element: TATTCATACAAACGA... at -226 (score 73.6). Genes: trpS (LGG_02609): Tryptophanyl-tRNA synthetase (EC 6.1.1.2) ## type 2.

Biological process: Amino acid metabolism
Effector: Trp-tRNA
Regulator family: RF00230
Regulog: T-box(Trp) - Lactobacillaceae
